Caption: Signaling pathway of (+)-brevipolide H in PC-3 cells. The (+)-brevipolide H displays anticancer activity through mitochondrial stress in which the interplay between ROS production and increased cytosolic Ca2+ levels takes place. The inhibition of both Bcl-2 and Bcl-xL plays a crucial role on mitochondrial dysfunction. Akt/mTOR/p70S6K pathway was suppressed followed by the downregulation of cyclin D1 and cyclin E in (+)-brevipolide H-induced G1 checkpoint arrest. The cellular stress may ultimately induce apoptosis.
Paper: The (+)-Brevipolide H Displays Anticancer Activity against Human Castration-Resistant Prostate Cancer: The Role of Oxidative Stress and Akt/mTOR/p70S6K-Dependent Pathways in G1 Checkpoint Arrest and Apoptosis. Yi-Hua Sheng, et al. Molecules. 2020 Jun;25(12):2929. PMC7355498, F8
Pathway figure: Signaling pathway of (+)-brevipolide H in PC-3 cells
